# PA3343 regulon

Organism: Pseudomonas aeruginosa PAO1
Source: Abasy Atlas

Activated targets (1):
- rsmY (PA0527.1), regulatory RNA RsmY: strong evidence

Regulator gene: hypothetical protein
